Rex2013 - Genome scale metabolic model of D.shibae (iDsh827) (BioModels MODEL1308180000): Reactions with no subsystem (part 5 of 8)
Organism: Dinoroseobacter shibae
1422 reactions.

reaction | equation | compartment | EC | gene rule | PMID
R1262: proline metabolism-1.5.1.2-PYRROLINECARBREDUCT-RXN NADP | L-proline + NADP+ ⇌ (S)-1-pyrroline-5-carboxylate + 2 H+ + NADPH | cytosol | - | - | -
R1264: proline_metabolism-SPONTPRO-RXN-spontaneous | L-glutamate_gamma-semialdehyde ⇌ (S)-1-pyrroline-5-carboxylate + H+ + H2O | cytosol | - | - | -
R1374: tRNA charging pathway-6.1.1.15-PROLINE--TRNA-LIGASE-RXN | ATP + L-proline + H+ + |PRO-tRNAs| → AMP + diphosphate + |Charged-PRO-tRNAs| | cytosol | - | - | -
R1299: purine_metabolism-3.5.4.4-ADENODEAMIN-RXN | adenosine + H2O → ammonia + inosine | cytosol | - | - | -
R315: -no_pathway-2.1.1.--RXN-11456 | 2-ketoarginine + S-adenosyl-L-methionine → S-adenosyl-L-homocysteine + 5-guanidino-3-methyl-2-oxo-pentanoate + H+ | cytosol | - | - | -
R316: -no_pathway-2.1.1.--RXN-11648 | 3,4-didehydrorhodopin + S-adenosyl-L-methionine → S-adenosyl-L-homocysteine + anhydrorhodovibrin + H+ | cytosol | - | - | -
R317: -no_pathway-2.1.1.--RXN-11651 | hydroxyspirilloxanthin + S-adenosyl-L-methionine → S-adenosyl-L-homocysteine + spirilloxanthin + H+ | cytosol | - | - | -
R318: -no_pathway-2.1.1.--RXN-11897 | phenazine-1-carboxylate + S-adenosyl-L-methionine → S-adenosyl-L-homocysteine + 5-methyl-phenazine-1-carboxylate | cytosol | - | - | -
R211: -no_pathway-1.14.13.--RXN-11898 | 5-methyl-phenazine-1-carboxylate + NADH + oxygen + 2 H+ → CO2 + pyocyanin + NAD+ + H2O | cytosol | - | - | -
R319: -no_pathway-2.1.1.--RXN-12013 | desmethyl_dehydrophos + S-adenosyl-L-methionine → S-adenosyl-L-homocysteine + dehydrophos | cytosol | - | - | -
R321: -no_pathway-2.1.1.--RXN-12802 | L-olivosyl-oleandolide + S-adenosyl-L-methionine → S-adenosyl-L-homocysteine + L-oleandrosyl-oleandolide + H+ | cytosol | - | - | -
R322: -no_pathway-2.1.1.--RXN-12852 | N-demethyllincomycin + S-adenosyl-L-methionine → S-adenosyl-L-homocysteine + lincomycin_A + H+ | cytosol | - | - | -
R323: -no_pathway-2.1.1.--RXN-12923 | erythromycin_C + S-adenosyl-L-methionine → S-adenosyl-L-homocysteine + erythromycin_A + H+ | cytosol | - | - | -
R324: -no_pathway-2.1.1.--RXN-12924 | erythromycin_D + S-adenosyl-L-methionine → S-adenosyl-L-homocysteine + erythromycin_B + H+ | cytosol | - | - | -
R238: -no_pathway-1.14.13.--RXN-12926 | erythromycin_B + NADPH + oxygen + H+ → erythromycin_A + NADP+ + H2O | cytosol | - | - | -
R325: -no_pathway-2.1.1.--RXN-12931 | dTDP-4-oxo-2,6-dideoxy-alpha-D-glucose + S-adenosyl-L-methionine → S-adenosyl-L-homocysteine + dTDP-4-dehydro-3-C-methyl-2,6-dideoxy-alpha-D-glucose + H+ | cytosol | - | - | -
R326: -no_pathway-2.1.1.--RXN-12941 | dTDP-4-dehydro-2,6-dideoxy-alpha-D-allose + S-adenosyl-L-methionine → S-adenosyl-L-homocysteine + dTDP-4-dehydro-3-C-methyl-2,6-dideoxy-alpha-L-allose + H+ | cytosol | - | - | -
R339: -no_pathway-2.1.1.163-RXN-11847 | demethylmenaquinol-7 + S-adenosyl-L-methionine → S-adenosyl-L-homocysteine + menaquinol-7 + H+ | cytosol | - | - | -
R341: -no_pathway-2.1.1.163-RXN-9205 | demethylmenaquinol-9 + S-adenosyl-L-methionine → S-adenosyl-L-homocysteine + menaquinol-9 + H+ | cytosol | - | - | -
R342: -no_pathway-2.1.1.163-RXN-9220 | demethylmenaquinol-6 + S-adenosyl-L-methionine → S-adenosyl-L-homocysteine + menaquinol-6 + H+ | cytosol | - | - | -
R343: -no_pathway-2.1.1.163-RXN-9361 | demethylmenaquinol-10 + S-adenosyl-L-methionine → S-adenosyl-L-homocysteine + menaquinol-10 + H+ | cytosol | - | - | -
R344: -no_pathway-2.1.1.163-RXN-9362 | demethylmenaquinol-11 + S-adenosyl-L-methionine → S-adenosyl-L-homocysteine + menaquinol-11 + H+ | cytosol | - | - | -
R345: -no_pathway-2.1.1.163-RXN-9363 | demethylmenaquinol-12 + S-adenosyl-L-methionine → S-adenosyl-L-homocysteine + menaquinol-12 + H+ | cytosol | - | - | -
R346: -no_pathway-2.1.1.163-RXN-9366 | demethylmenaquinol-13 + S-adenosyl-L-methionine → S-adenosyl-L-homocysteine + menaquinol-13 + H+ | cytosol | - | - | -
R347: -no_pathway-2.1.1.201-2-OCTAPRENYL-METHOXY-BENZOQ-METH-RXN | 2-methoxy-6-all_trans-octaprenyl-2-methoxy-1,4-benzoquinol + S-adenosyl-L-methionine → S-adenosyl-L-homocysteine + 6-methoxy-3-methyl-2-all-trans-octaprenyl-1,4-benzoquinol + H+ | cytosol | - | - | -
R348: -no_pathway-2.1.1.201-RXN-9227 | 2-methoxy-6-all_trans-heptaprenyl-2-methoxy-1,4-benzoquinol + S-adenosyl-L-methionine → S-adenosyl-L-homocysteine + 6-methoxy-3-methyl-2-all-trans-heptaprenyl-1,4-benzoquinol + H+ | cytosol | - | - | -
R241: -no_pathway-1.14.13.--RXN-9228 | 6-methoxy-3-methyl-2-all-trans-heptaprenyl-1,4-benzoquinol + NADPH + oxygen + H+ → 3-demethylubiquinol-7 + NADP+ + H2O | cytosol | - | - | -
R360: -no_pathway-2.1.1.64-RXN-9229 | 3-demethylubiquinol-7 + S-adenosyl-L-methionine → S-adenosyl-L-homocysteine + ubiquinol-7 + H+ | cytosol | - | - | -
R349: -no_pathway-2.1.1.201-RXN-9235 | 2-methoxy-6-all_trans-decaprenyl-2-methoxy-1,4-benzoquinol + S-adenosyl-L-methionine → S-adenosyl-L-homocysteine + 6-methoxy-3-methyl-2-all-trans-decaprenyl-1,4-benzoquinol + H+ | cytosol | - | - | -
R898: anaerobic ubiquinone biosynthesis-1.14.-.--RXN-9236 | 6-methoxy-3-methyl-2-all-trans-decaprenyl-1,4-benzoquinol + H2O + NADPH → 3-demethylubiquinol-10 + NADP+ + 3 H+ | cytosol | - | - | -
R974: conversions-2.1.1.64-RXN-9237 | 3-demethylubiquinol-10 + S-adenosyl-L-methionine → S-adenosyl-L-homocysteine + ubiquinol-10 + H+ | cytosol | - | - | -
R1428: ubiquinone_biosynthesis-1.14.-.--RXN-9236 | H+ + 6-methoxy-3-methyl-2-all-trans-decaprenyl-1,4-benzoquinol + oxygen + NADPH → 3-demethylubiquinol-10 + H2O + NADP+ | cytosol | - | - | -
R350: -no_pathway-2.1.1.201-RXN-9242 | 2-methoxy-6-all_trans-nonaprenyl-2-methoxy-1,4-benzoquinol + S-adenosyl-L-methionine → S-adenosyl-L-homocysteine + 6-methoxy-3-methyl-2-all-trans-nonaprenyl-1,4-benzoquinol + H+ | cytosol | - | - | -
R352: -no_pathway-2.1.1.222-RXN-9225 | 3-(all-trans-heptaprenyl)benzene-1,2-diol + S-adenosyl-L-methionine → S-adenosyl-L-homocysteine + 2-methoxy-6-(all-trans-heptaprenyl)phenol + H+ | cytosol | - | - | -
R240: -no_pathway-1.14.13.--RXN-9226 | 2-methoxy-6-(all-trans-heptaprenyl)phenol + NADPH + oxygen + H+ → 2-methoxy-6-all_trans-heptaprenyl-2-methoxy-1,4-benzoquinol + NADP+ + H2O | cytosol | - | - | -
R353: -no_pathway-2.1.1.222-RXN-9233 | 3-(all-trans-decaprenyl)benzene-1,2-diol + S-adenosyl-L-methionine → S-adenosyl-L-homocysteine + 2-methoxy-6-(all-trans-decaprenyl)phenol + H+ | cytosol | - | - | -
R900: anaerobic ubiquinone biosynthesis-1.14.13.--RXN-9234 | 2-methoxy-6-(all-trans-decaprenyl)phenol + NADPH + H2O → 2-methoxy-6-all_trans-decaprenyl-2-methoxy-1,4-benzoquinol + NADP+ + 3 H+ | cytosol | - | - | -
R354: -no_pathway-2.1.1.222-RXN-9240 | 3-(all-trans-nonaprenyl)benzene-1,2-diol + S-adenosyl-L-methionine → S-adenosyl-L-homocysteine + 2-methoxy-6-(all-trans-nonaprenyl)phenol + H+ | cytosol | - | - | -
R358: -no_pathway-2.1.1.61-RXN0-5144 | S-adenosyl-L-methionine + |tRNA-containing-5-CarbMeAminome-2-ThioU| → S-adenosyl-L-homocysteine + |tRNA-Containing-5MeAminoMe-2-ThioU| | cytosol | - | - | -
R359: -no_pathway-2.1.1.64-DHHB-METHYLTRANSFER-RXN | 3-demethylubiquinol-8 + S-adenosyl-L-methionine → S-adenosyl-L-homocysteine + ubiquinol-8 + H+ | cytosol | - | - | -
R973: conversions-2.1.1.64-2.1.1.64-RXN | 3-demethylubiquinol-9 + S-adenosyl-L-methionine → S-adenosyl-L-homocysteine + ubiquinol-9 + H+ | cytosol | - | - | -
R1163: menaquinone_biosynthesis-2.1.1.163-ADOMET-DMK-METHYLTRANSFER-RXN | demethylmenaquinol-8 + S-adenosyl-L-methionine → S-adenosyl-L-homocysteine + H+ + menaquinol-8 | cytosol | - | - | -
R1250: plastoquinone_biosynthesis-2.1.1.--RXN-2762 | 2-methyl-6-solanyl-1,4-benzoquinol + S-adenosyl-L-methionine → S-adenosyl-L-homocysteine + plastoquinol-9 + H+ | cytosol | - | - | -
R303: -no pathway-1.6.5.2-RXN-12303 NAD | plastoquinone-9 + H+ + NADH ⇌ plastoquinol-9 + NAD+ | cytosol | - | - | -
R304: -no pathway-1.6.5.2-RXN-12303 NADP | plastoquinone-9 + H+ + NADPH ⇌ plastoquinol-9 + NADP+ | cytosol | - | - | -
R1397: thiamin_synthesis-4.1.99.19-RXN-11319 | S-adenosyl-L-methionine + L-tyrosine + NADH → H+ + 5'-deoxyadenosine + 4-methylphenol + 2-iminoacetate + L-methionine + NAD+ | cytosol | - | - | -
R1410: toluene degradation to 2-oxopent-4-enoate (via 4-methylcatechol)-1.14.13.--M-CRESOL-METHYLCATECHOL-RXN | 4-methylphenol + NADH + oxygen + H+ → 4-methylcatechol + NAD+ + H2O | cytosol | - | - | -
R1429: ubiquinone_biosynthesis-2.1.1.222-2-OCTAPRENYL-6-OHPHENOL-METHY-RXN | 3-(all-trans-octaprenyl)benzene-1,2-diol + S-adenosyl-L-methionine → 2-methoxy-6-(all-trans-octaprenyl)phenol + S-adenosyl-L-homocysteine + H+ | cytosol | - | - | -
R205: -no_pathway-1.14.13.--2-OCTAPRENYL-6-METHOXYPHENOL-HYDROX-RXN | 2-methoxy-6-(all-trans-octaprenyl)phenol + NADPH + oxygen + H+ → NADP+ + 2-methoxy-6-all_trans-octaprenyl-2-methoxy-1,4-benzoquinol + H2O | cytosol | - | - | -
R1475: vitamin B1 metabolism-2.7.4.7-PYRIMSYN3-RXN | 4-amino-2-methyl-5-phosphomethylpyrimidine + ATP → ADP + 4-amino-2-methyl-5-diphosphomethylpyrimidine | cytosol | - | - | -
R484: -no_pathway-2.5.1.3-RXN-12610 | 4-amino-2-methyl-5-diphosphomethylpyrimidine + 2-(2-carboxy-4-methylthiazol-5-yl)ethyl_phosphate + 2 H+ → CO2 + diphosphate + thiamin_phosphate | cytosol | - | - | -
R485: -no_pathway-2.5.1.3-RXN-12611 | 4-amino-2-methyl-5-diphosphomethylpyrimidine + 2-[(2R,5Z)-(2-carboxy-4-methylthiazol-5(2H)-ylidene]ethyl_phosphate + 2 H+ → CO2 + diphosphate + thiamin_phosphate | cytosol | - | - | -
R1300: purine_metabolism-4.1.1.21-AIRCARBOXY-RXN | 5-amino-1-(5-phospho-D-ribosyl)imidazole-4-carboxylate + 2 H+ ⇌ 5-amino-1-(5-phospho-D-ribosyl)imidazole + CO2 | cytosol | - | - | -
R1206: pantothenate_biosynthesis-1.1.1.169-2-DEHYDROPANTOATE-REDUCT-RXN | (R)-pantoate + NADP+ ⇌ 2-dehydropantoate + NADPH + H+ | cytosol | - | - | -
R1329: pyrimidine_metabolism-2.7.4.9-DTMPKI-RXN | ATP + dTMP → ADP + dTDP | cytosol | - | - | -
R1326: pyrimidine_metabolism-2.7.4.6-DTDPKIN-RXN | ATP + dTDP → ADP + dTTP | cytosol | - | - | -
R590: -no_pathway-3.6.1.--RXN0-5107 | dTTP + H2O → diphosphate + H+ + dTMP | cytosol | - | - | -
R998: dTDPLrhamnose_biosynthesis-2.7.7.24-DTDPGLUCOSEPP-RXN | alpha-D-glucose_1-phosphate + H+ + dTTP ⇌ dTDP-alpha-D-glucose + diphosphate | cytosol | - | - | -
R999: dTDPLrhamnose_biosynthesis-4.2.1.46-DTDPGLUCDEHYDRAT-RXN | dTDP-alpha-D-glucose ⇌ dTDP-4-dehydro-6-deoxy-alpha-D-glucose + H2O | cytosol | - | - | -
R638: -no_pathway-4.2.1.--RXN-12404 | dTDP-4-dehydro-6-deoxy-alpha-D-glucose → dTDP-(2R,6S)-6-hydroxy-2-methyl-3-oxo-3,6-dihydro-2H-pyran-4-olate + H+ + H2O | cytosol | - | - | -
R746: -no_pathway-RXN-12943-spontaneous | dTDP-(2R,6S)-6-hydroxy-2-methyl-3-oxo-3,6-dihydro-2H-pyran-4-olate + H+ → dTDP-(2R,6S)-6-hydroxy-2-methyloxane-3,4-dione | cytosol | - | - | -
R1000: dTDPLrhamnose_biosynthesis-5.1.3.13-DTDPDEHYDRHAMEPIM-RXN | dTDP-4-dehydro-6-deoxy-alpha-D-glucose ⇌ dTDP-4-dehydro-6-deoxy-beta-L-mannose | cytosol | - | - | -
R997: dTDPLrhamnose_biosynthesis-1.1.1.133-DTDPDEHYRHAMREDUCT-RXN | dTDP-alpha-L-rhamnose + NADP+ ⇌ dTDP-4-dehydro-6-deoxy-beta-L-mannose + NADPH + H+ | cytosol | - | - | -
R1313: pyrimidine_metabolism-1.3.1.2-RXN-11209 | 5,6-dihydrothymine + NADP+ ⇌ NADPH + H+ + thymine | cytosol | - | - | -
R878: alanine metabolism-1.2.1.3-RXN-12331 NAD | 3-aminopropanal + H2O + NAD+ ⇌ beta-alanine + 2 H+ + NADH | cytosol | - | - | -
R879: alanine metabolism-1.2.1.3-RXN-12331 NADP | 3-aminopropanal + H2O + NADP+ ⇌ beta-alanine + 2 H+ + NADPH | cytosol | - | - | -
R1208: pantothenate_biosynthesis-6.3.2.1-PANTOATE-BETA-ALANINE-LIG-RXN | ATP + beta-alanine + (R)-pantoate → AMP + (R)-pantothenate + diphosphate + H+ | cytosol | - | - | -
R967: coenzyme A metabolism-2.7.1.33-PANTOTHENATE-KIN-RXN | ATP + (R)-pantothenate → D-4'-phosphopantothenate + ADP + H+ | cytosol | - | - | -
R1169: methionine_metabolism-2.3.1.46-HOMSUCTRAN-RXN | L-homoserine + succinyl-CoA → coenzyme_A + O-succinyl-L-homoserine | cytosol | - | - | -
R121: -multiple_pathways-2.7.7.23-NAG1P-URIDYLTRANS-RXN | N-acetyl-alpha-D-glucosamine_1-phosphate + H+ + UTP → diphosphate + UDP-alpha-N-acetyl-D-glucosamine | cytosol | - | - | -
R460: -no_pathway-2.4.1.227-RXN-11029 | N-acetylmuramoyl-pentapeptide-diphospho-decaprenol + UDP-alpha-N-acetyl-D-glucosamine → N-acetylglucosamine--N-acetylmuramyl-(pentapeptide)_pyrophosphoryl-decaprenol + H+ + UDP | cytosol | - | - | -
R454: -no_pathway-2.4.1.129-RXN-11301 | 2 N-acetylglucosamine--N-acetylmuramyl-(pentapeptide)_pyrophosphoryl-decaprenol → omega, mono-trans,octa-cis-decaprenyl diphosphate + a peptidoglycan dimer (mycobacteria) + H+ | cytosol | - | - | -
R579: -no_pathway-3.6.1.--RXN-11027 | omega, mono-trans,octa-cis-decaprenyl diphosphate + H2O → omega, mono-trans, poly-cis-decaprenyl phosphate + phosphate + H+ | cytosol | - | - | -
R1215: peptidoglycan_biosynthesis-2.5.1.7-UDPNACETYLGLUCOSAMENOLPYRTRANS-RXN | phosphoenolpyruvate + UDP-alpha-N-acetyl-D-glucosamine → phosphate + UDP-N-acetylglucosamine-enolpyruvate | cytosol | - | - | -
R1214: peptidoglycan_biosynthesis-1.1.1.158-UDPNACETYLMURAMATEDEHYDROG-RXN | NADP+ + UDP-N-acetylmuramate ⇌ NADPH + H+ + UDP-N-acetylglucosamine-enolpyruvate | cytosol | - | - | -
R224: -no_pathway-1.14.13.--RXN-12738 | 3-oxo-23,24-bisnorchol-4-en-22-oyl-CoA + NADH + oxygen + H+ ⇌ 9alpha-hydroxy-androst-4-en-3-one-17-propanoyl-CoA + NAD+ + H2O | cytosol | - | - | -
R162: -no_pathway-1.1.1.100-RXN1G-157 | NADPH + |3-oxo-behenoyl-ACPs| → NADP+ + |R-3-hydroxybehenoyl-ACPs| | cytosol | - | - | -
R646: -no_pathway-4.2.1.--RXN1G-479 | |R-3-hydroxybehenoyl-ACPs| → H2O + |trans-delta2-behenoyl-ACPs| | cytosol | - | - | -
R393: -no_pathway-2.3.1.--RXN1G-488 | NADH + |trans-delta2-behenoyl-ACPs| → NAD+ + |Behenoyl-ACPs| | cytosol | - | - | -
R394: -no_pathway-2.3.1.--RXN1G-499 | malonyl-CoA + |Behenoyl-ACPs| → CO2 + coenzyme_A + |3-oxo-lignoceroyl-ACPs| | cytosol | - | - | -
R395: -no_pathway-2.3.1.--RXN1G-508 | NADPH + |3-oxo-lignoceroyl-ACPs| → NADP+ + |R-3-hydroxylignoceroyl-ACPs| | cytosol | - | - | -
R396: -no_pathway-2.3.1.--RXN1G-517 | |R-3-hydroxylignoceroyl-ACPs| → H2O + |trans-delta2-lignoceroyl-ACPs| | cytosol | - | - | -
R397: -no_pathway-2.3.1.--RXN1G-526 | NADH + |trans-delta2-lignoceroyl-ACPs| → NAD+ + |Lignoceroyl-ACPs| | cytosol | - | - | -
R177: -no_pathway-1.1.1.100-RXN1G-469 | NADPH + |3-oxo-behenoyl-ACPs| → NADP+ + |R-3-hydroxybehenoyl-ACPs| | cytosol | - | - | -
R559: -no_pathway-3.4.16.4-RXN-11302 | 2 a peptidoglycan dimer (meso-diaminopimelate containing) + 4 H2O → H+ + a peptidoglycan with D,D cross-links (meso-diaminopimelate containing) + 4 D-alanine + di-trans,octa-cis-undecaprenyl_diphosphate | cytosol | - | - | -
R848: UDP-GlcNAc_biosynthesis-5.4.2.10-5.4.2.10-RXN | D-glucosamine_1-phosphate ⇌ alpha-D-glucosamine-6-phosphate | cytosol | - | - | -
R124: -multiple_pathways-3.1.3.73-RXN-8770 | adenosylcobalamin_5'-phosphate + H2O → coenzyme_B12 + phosphate | cytosol | - | - | -
R1466: vitamin B12 metabolism-3.1.3.73-RIBAZOLEPHOSPHAT-RXN | alpha-ribazole-5'-phosphate + H2O → alpha-ribazole + phosphate | cytosol | - | - | -
R566: -no_pathway-3.5.1.--RXN-12894 | (Z)-3-ureidoacrylate_peracid + H2O → ammonia + CO2 + (Z)-3-peroxyaminoacrylate | cytosol | - | - | -
R571: -no_pathway-3.5.1.--RXN0-6460 | (Z)-3-ureidoacrylate_peracid + H2O → carbamate + (Z)-3-peroxyaminoacrylate + H+ | cytosol | - | - | -
R748: -no_pathway-RXN0-6450-spontaneous | (Z)-3-ureidoacrylate_peracid + NADH → 3-ureidoacrylate + NAD+ + H2O | cytosol | - | - | -
R880: alanine_metabolism-1.3.1.2-1.3.1.2-RXN | 5,6-dihydrouracil + NADP+ ⇌ NADPH + H+ + uracil | cytosol | - | - | -
R1146: lipid-A-precursor_biosynthesis-3.5.1.108-UDPACYLGLCNACDEACETYL-RXN | UDP-3-O-[(3R)-3-hydroxymyristoyl]-N-alpha-acetylglucosamine + H2O → acetate + UDP-3-O-(3-hydroxymyristoyl)-alpha-D-glucosamine | cytosol | - | - | -
R724: -no_pathway-6.4.1.3-RXN1G-4355 | CO2 + cerotoyl-CoA → 2-carboxyl-cerotoyl-CoA + H+ | cytosol | - | - | -
R365: -no_pathway-2.3.1.--MALONYL-ACPDECARBOX-RXN | MALONYL-ACP → ACETYL-ACP + CO2 | cytosol | - | - | -
R1033: fatty acid biosynthesis - initial steps I-2.3.1.41-3-OXOACYL-ACP-SYNTH-BASE-RXN | ACETYL-ACP + MALONYL-ACP → ACP + CO2 + |Acetoacetyl-ACPs| | cytosol | - | - | -
R403: -no_pathway-2.3.1.179-2.3.1.179-RXN | MALONYL-ACP + |Palmitoleoyl-ACPs| → ACP + CO2 + |3-oxo-cis-vaccenoyl-ACPs| | cytosol | - | - | -
R157: -no_pathway-1.1.1.100-RXN-9556 | NADP+ + |R-3-hydroxy-cis-vaccenoyl-ACPs| ⇌ NADPH + H+ + |3-oxo-cis-vaccenoyl-ACPs| | cytosol | - | - | -
R404: -no_pathway-2.3.1.179-RXN1G-1015 | MALONYL-ACP + |cis-cis-D11-29-C48-2-ACPs| → CO2 + |cis-cis-D13-31-3-oxo-C50-2-ACPs| + |Holo-ACP-Synthases| | cytosol | - | - | -
R159: -no_pathway-1.1.1.100-RXN1G-1050 | NADPH + |cis-cis-D13-31-3-oxo-C50-2-ACPs| → NADP+ + |cis-cis-D13-31-3-hydroxyC50-2-ACPs| | cytosol | - | - | -
R405: -no_pathway-2.3.1.179-RXN1G-1212 | MALONYL-ACP + |cis-cis-D13-31-C50-2-ACPs| → CO2 + |cis-cis-D15-33-3-oxo-C52-2-ACPs| + |Holo-ACP-Synthases| | cytosol | - | - | -
R161: -no_pathway-1.1.1.100-RXN1G-1247 | NADPH + |cis-cis-D15-33-3-oxo-C52-2-ACPs| → NADP+ + |cis-cis-D15-33-3-hydroxyC52-2-ACPs| | cytosol | - | - | -
R406: -no_pathway-2.3.1.179-RXN1G-172 | MALONYL-ACP + |cis-cis-D7-19-C38-2-ACPs| → CO2 + |cis-cis-D9-21-3-oxo-C40-2-ACPs| + |Holo-ACP-Synthases| | cytosol | - | - | -
R168: -no_pathway-1.1.1.100-RXN1G-252 | NADPH + |cis-cis-D9-21-3-oxo-C40-2-ACPs| → NADP+ + |cis-cis-D9-21-3-hydroxyC40-2-ACPs| | cytosol | - | - | -
R407: -no_pathway-2.3.1.179-RXN1G-202 | MALONYL-ACP + |cis-cis-D3-15-C34-2-ACPs| → CO2 + |cis-cis-D5-17-3-oxo-C36-2-ACPs| + |Holo-ACP-Synthases| | cytosol | - | - | -
R175: -no_pathway-1.1.1.100-RXN1G-408 | NADPH + |cis-cis-D5-17-3-oxo-C36-2-ACPs| → NADP+ + |cis-cis-D5-17-3-hydroxyC36-2-ACPs| | cytosol | - | - | -
R408: -no_pathway-2.3.1.179-RXN1G-32 | MALONYL-ACP + |cis-cis-D11-23-C42-2-ACPs| → CO2 + |cis-cis-D13-25-3-oxo-C44-2-ACPs| + |Holo-ACP-Synthases| | cytosol | - | - | -
R166: -no_pathway-1.1.1.100-RXN1G-203 | NADPH + |cis-cis-D13-25-3-oxo-C44-2-ACPs| → NADP+ + |cis-cis-D13-25-3-hydroxyC44-2-ACPs| | cytosol | - | - | -
R409: -no_pathway-2.3.1.179-RXN1G-334 | MALONYL-ACP + |cis-cis-D5-23-C42-2-ACPs| → CO2 + |cis-cis-D7-25-3-oxo-C44-2-ACPs| + |Holo-ACP-Synthases| | cytosol | - | - | -
R174: -no_pathway-1.1.1.100-RXN1G-384 | NADPH + |cis-cis-D7-25-3-oxo-C44-2-ACPs| → NADP+ + |cis-cis-D7-25-3-hydroxyC44-2-ACPs| | cytosol | - | - | -
R410: -no_pathway-2.3.1.179-RXN1G-374 | MALONYL-ACP + |cis-cis-D17-35-C54-2-ACPs| → CO2 + |cis-cis-D19-37-3-oxo-C56-2-ACPs| + |Holo-ACP-Synthases| | cytosol | - | - | -
R176: -no_pathway-1.1.1.100-RXN1G-409 | NADPH + |cis-cis-D19-37-3-oxo-C56-2-ACPs| → NADP+ + |cis-cis-D19-37-3-hydroxyC56-2-ACPs| | cytosol | - | - | -
R411: -no_pathway-2.3.1.179-RXN1G-424 | MALONYL-ACP + |cis-cis-D13-25-C44-2-ACPs| → CO2 + |cis-cis-D15-27-3-oxo-C46-2-ACPs| + |Holo-ACP-Synthases| | cytosol | - | - | -
R178: -no_pathway-1.1.1.100-RXN1G-481 | NADPH + |cis-cis-D15-27-3-oxo-C46-2-ACPs| → NADP+ + |cis-cis-D15-27-3-hydroxyC46-2-ACPs| | cytosol | - | - | -
R412: -no_pathway-2.3.1.179-RXN1G-557 | MALONYL-ACP + |cis-cis-D7-25-C44-2-ACPs| → CO2 + |cis-cis-D9-27-3-oxo-C46-2-ACPs| + |Holo-ACP-Synthases| | cytosol | - | - | -
R179: -no_pathway-1.1.1.100-RXN1G-613 | NADPH + |cis-cis-D9-27-3-oxo-C46-2-ACPs| → NADP+ + |cis-cis-D9-27-3-hydroxyC46-2-ACPs| | cytosol | - | - | -
R413: -no_pathway-2.3.1.179-RXN1G-580 | MALONYL-ACP + |cis-cis-D9-21-C40-2-ACPs| → CO2 + |cis-cis-D11-23-3-oxo-C42-2-ACPs| + |Holo-ACP-Synthases| | cytosol | - | - | -
R181: -no_pathway-1.1.1.100-RXN1G-637 | NADPH + |cis-cis-D11-23-3-oxo-C42-2-ACPs| → NADP+ + |cis-cis-D11-23-3-hydroxyC42-2-ACPs| | cytosol | - | - | -
R414: -no_pathway-2.3.1.179-RXN1G-582 | MALONYL-ACP + |cis-cis-D19-37-C56-2-ACPs| → CO2 + |cis-cis-D21-39-3-oxo-C58-2-ACPs| + |Holo-ACP-Synthases| | cytosol | - | - | -
R180: -no_pathway-1.1.1.100-RXN1G-617 | NADPH + |cis-cis-D21-39-3-oxo-C58-2-ACPs| → NADP+ + |cis-cis-D21-39-3-hydroxyC58-2-ACPs| | cytosol | - | - | -
R415: -no_pathway-2.3.1.179-RXN1G-660 | MALONYL-ACP + |cis-cis-D15-27-C46-2-ACPs| → CO2 + |cis-cis-D17-29-3-oxo-C48-2-ACPs| + |Holo-ACP-Synthases| | cytosol | - | - | -
R182: -no_pathway-1.1.1.100-RXN1G-717 | NADPH + |cis-cis-D17-29-3-oxo-C48-2-ACPs| → NADP+ + |cis-cis-D17-29-3-hydroxyC48-2-ACPs| | cytosol | - | - | -
R416: -no_pathway-2.3.1.179-RXN1G-79 | MALONYL-ACP + |cis-cis-D3-21-C40-2-ACPs| → CO2 + |cis-cis-D5-23-3-oxo-C42-2-ACPs| + |Holo-ACP-Synthases| | cytosol | - | - | -
R164: -no_pathway-1.1.1.100-RXN1G-182 | NADPH + |cis-cis-D5-23-3-oxo-C42-2-ACPs| → NADP+ + |cis-cis-D5-23-3-hydroxyC42-2-ACPs| | cytosol | - | - | -
R1251: polyamine_pathway-2.4.2.28-5-METHYLTHIOADENOSINE-PHOSPHORYLASE-RXN | S-methyl-5'-thioadenosine + phosphate → adenine + S-methyl-5-thio-alpha-D-ribose_1-phosphate | cytosol | - | - | -
R1175: methionine_metabolism-5.3.1.23-5.3.1.23-RXN | S-methyl-5-thio-alpha-D-ribose_1-phosphate → 5-methylthioribulose-1-phosphate | cytosol | - | - | -
R945: chorismate_metabolism-2.5.1.19-2.5.1.19-RXN | phosphoenolpyruvate + shikimate-3-phosphate ⇌ 5-enolpyruvyl-shikimate-3-phosphate + phosphate | cytosol | - | - | -
R950: chorismate_metabolism-4.2.3.5-CHORISMATE-SYNTHASE-RXN | 5-enolpyruvyl-shikimate-3-phosphate → chorismate + phosphate | cytosol | - | - | -
R1237: phenylalanine_metabolism-5.4.99.5-CHORISMATEMUT-RXN | chorismate ⇌ prephenate | cytosol | - | - | -
R1236: phenylalanine_metabolism-4.2.1.51-PREPHENATEDEHYDRAT-RXN | prephenate + H+ → CO2 + keto-phenylpyruvate + H2O | cytosol | - | - | -
R1425: tyrosine_metabolism-1.3.1.12-PREPHENATEDEHYDROG-RXN | NAD+ + prephenate → CO2 + NADH + 4-hydroxyphenylpyruvate | cytosol | - | - | -
R1432: ubiquinone_biosynthesis-4.1.3.40-CHORPYRLY-RXN | chorismate → 4-hydroxybenzoate + pyruvate | cytosol | - | - | -
R490: -no_pathway-2.5.1.39-2.5.1.39-RXN | 4-hydroxybenzoate + all-trans-nonaprenyl_diphosphate → nonaprenyl-4-hydroxybenzoate + diphosphate | cytosol | - | - | -
R619: -no_pathway-4.1.1.--RXN-9238 | nonaprenyl-4-hydroxybenzoate + H+ → CO2 + 2-nonaprenylphenol | cytosol | - | - | -
R242: -no_pathway-1.14.13.--RXN-9239 | 2-nonaprenylphenol + NADPH + oxygen + H+ → 3-(all-trans-nonaprenyl)benzene-1,2-diol + NADP+ + H2O | cytosol | - | - | -
R491: -no_pathway-2.5.1.39-RXN-9222 | 4-hydroxybenzoate + all-trans-heptaprenyl_diphosphate → 3-heptaprenyl-4-hydroxybenzoate + diphosphate | cytosol | - | - | -
R617: -no_pathway-4.1.1.--RXN-9223 | 3-heptaprenyl-4-hydroxybenzoate + H+ → CO2 + 2-heptaprenylphenol | cytosol | - | - | -
R239: -no_pathway-1.14.13.--RXN-9224 | 2-heptaprenylphenol + NADPH + oxygen + H+ → 3-(all-trans-heptaprenyl)benzene-1,2-diol + NADP+ + H2O | cytosol | - | - | -
R492: -no_pathway-2.5.1.39-RXN-9230 | 4-hydroxybenzoate + all-trans-decaprenyl_diphosphate → 3-decaprenyl-4-hydroxybenzoate + diphosphate | cytosol | - | - | -
R618: -no_pathway-4.1.1.--RXN-9231 | 3-decaprenyl-4-hydroxybenzoate + H+ → CO2 + 2-decaprenylphenol | cytosol | - | - | -
R899: anaerobic ubiquinone biosynthesis-1.14.13.--RXN-9232 | 2-decaprenylphenol + NADPH + H2O → 3-(all-trans-decaprenyl)benzene-1,2-diol + NADP+ + 3 H+ | cytosol | - | - | -
R773: 4-hydroxymandelate_degradation-1.14.13.2-4-HYDROXYBENZOATE-3-MONOOXYGENASE-RXN | 4-hydroxybenzoate + NADPH + oxygen + H+ → protocatechuate + NADP+ + H2O | cytosol | - | - | -
R772: 4-hydroxymandelate_degradation-1.13.11.3-PROTOCATECHUATE-34-DIOXYGENASE-RXN | protocatechuate + oxygen → 3-carboxy-cis,cis-muconate + 2 H+ | cytosol | - | - | -
R776: 4-hydroxymandelate_degradation-5.5.1.2-5.5.1.2-RXN | 2-carboxy-5-oxo-2,5-dihydrofuran-2-acetate ⇌ 3-carboxy-cis,cis-muconate + H+ | cytosol | - | - | -
R1430: ubiquinone_biosynthesis-2.5.1.39-4OHBENZOATE-OCTAPRENYLTRANSFER-RXN | 4-hydroxybenzoate + all-trans-octaprenyl_diphosphate → 3-octaprenyl-4-hydroxybenzoate + diphosphate | cytosol | - | - | -
R1431: ubiquinone_biosynthesis-4.1.1.--3-OCTAPRENYL-4-OHBENZOATE-DECARBOX-RXN | 3-octaprenyl-4-hydroxybenzoate + H+ → 2-octaprenylphenol + CO2 | cytosol | - | - | -
R206: -no_pathway-1.14.13.--2-OCTAPRENYLPHENOL-HYDROX-RXN | 2-octaprenylphenol + NADPH + oxygen + H+ → 3-(all-trans-octaprenyl)benzene-1,2-diol + NADP+ + H2O | cytosol | - | - | -
R1089: glycolysis-4.2.1.11-2PGADEHYDRAT-RXN | 2-phospho-D-glycerate ⇌ phosphoenolpyruvate + H2O | cytosol | - | - | -
R190: -no_pathway-1.1.1.35-RXN-12570 | NAD+ + (S)-3-hydroxyhexanoyl-CoA ⇌ 3-oxohexanoyl-CoA + NADH + H+ | cytosol | - | - | -
R235: -no_pathway-1.14.13.--RXN-12913 | 8,8a-deoxyoleandolide + NADPH + oxygen → oleandolide + NADP+ + H+ + H2O | cytosol | - | - | -
R195: -no_pathway-1.1.1.36-RXN-12560 | beta-ketovaleryl-CoA + NADP+ + 3 H+ ⇌ (R)-3-hydroxyvaleryl-CoA + NADPH | cytosol | - | - | -
R367: -no_pathway-2.3.1.--RXN-10060 | NADPH + |3-oxo-cerotoyl-ACPs| → NADP+ + |R-3-hydroxycerotoyl-ACPs| | cytosol | - | - | -
R368: -no_pathway-2.3.1.--RXN-10061 | |R-3-hydroxycerotoyl-ACPs| → H2O + |Trans-D2-hexacos-2-enoyl-ACPs| | cytosol | - | - | -
R369: -no_pathway-2.3.1.--RXN-10062 | NADH + |Trans-D2-hexacos-2-enoyl-ACPs| → NAD+ + |Cerotoyl-ACPs| | cytosol | - | - | -
R379: -no_pathway-2.3.1.--RXN-7825 | isovaleryl-CoA + 2 malonyl-CoA + H+ → 2 CO2 + 3 coenzyme_A + 6-isobutyl-4-hydroxy-2-pyrone | cytosol | - | - | -
R380: -no_pathway-2.3.1.--RXN-7826 | isovaleryl-CoA + 3 malonyl-CoA + 2 H+ → 3 CO2 + 4 coenzyme_A + 6-(4-methyl-2-oxopentyl)-4-hydroxy-2-pyrone | cytosol | - | - | -
R382: -no_pathway-2.3.1.--RXN-9646 | lauroyl-CoA + malonyl-CoA + H+ → CO2 + coenzyme_A + 3-oxo-myristoyl-CoA | cytosol | - | - | -
R383: -no_pathway-2.3.1.--RXN-9647 | malonyl-CoA + H+ + myristoyl-CoA → 3-oxo-palmitoyl-CoA + CO2 + coenzyme_A | cytosol | - | - | -
R390: -no_pathway-2.3.1.--RXN1G-368 | malonyl-CoA + |Stearoyl-ACPs| → CO2 + coenzyme_A + |3-oxo-arachidoyl-ACPs| | cytosol | - | - | -
R389: -no_pathway-2.3.1.--RXN1G-349 | NADPH + |3-oxo-arachidoyl-ACPs| → NADP+ + |R-3-hydroxyarachidoyl-ACPs| | cytosol | - | - | -
R388: -no_pathway-2.3.1.--RXN1G-320 | |R-3-hydroxyarachidoyl-ACPs| → H2O + |trans-delta2-arachidoyl-ACPs| | cytosol | - | - | -
R391: -no_pathway-2.3.1.--RXN1G-395 | NADH + |trans-delta2-arachidoyl-ACPs| → NAD+ + |Arachidoyl-ACPs| | cytosol | - | - | -
R392: -no_pathway-2.3.1.--RXN1G-445 | malonyl-CoA + |Arachidoyl-ACPs| → CO2 + coenzyme_A + |3-oxo-behenoyl-ACPs| | cytosol | - | - | -
R437: -no_pathway-2.3.1.41-RXN-9632 | malonyl-CoA + |Palmitoyl-ACPs| → CO2 + coenzyme_A + |3-oxo-stearoyl-ACPs| | cytosol | - | - | -
R158: -no_pathway-1.1.1.100-RXN-9633 | NADP+ + |R-3-hydroxystearoyl-ACPs| ⇌ NADPH + H+ + |3-oxo-stearoyl-ACPs| | cytosol | - | - | -
R858: actinorhodin_biosynthesis-2.3.1.--RXN1A0-6297 | 8 malonyl-CoA + |Polyketide-ACP-Proteins| → 8 CO2 + 8 coenzyme_A + |Hepta-oxo-hexadecanoyl-ACPs| | cytosol | - | - | -
R859: actinorhodin_biosynthesis-2.3.1.--RXN1A0-6302 | |Hepta-oxo-hexadecanoyl-ACPs| → |Actinorhodin-Intermediate-1| | cytosol | - | - | -
R10: -boundary-4-aminobenzoate_trans | 4-aminobenzoate_ex → 4-aminobenzoate | cytosol | - | - | -
R15: -boundary-CO2_trans | CO2_ex ⇌ CO2 | cytosol | - | - | -
R17: -boundary-Co2+_trans | Co2+_ex → Co2+ | cytosol | - | - | -
R21: -boundary-Fe2+_trans | Fe2+_ex → Fe2+ | cytosol | - | - | -